Reaction: 3-hydroxy-cis,cis-muconate (MNXM114170) = Maleylacetate (MNXM1363850)
Mass and charge balanced.
Compounds:
- 3-hydroxy-cis,cis-muconate (MNXM114170; chebi:58139), C6H4O5, charge -2, SMILES O=C([O-])/C=C\C(O)=C/C(=O)[O-]
- Maleylacetate (MNXM1363850; seedM:cpd01498), C6H4O5, charge -2, SMILES O=C([O-])/C=C\C(=O)CC(=O)[O-]

The same reaction in each source database:
- ModelSEED: Maleylacetate = 3-Hydroxy-cis,cis-muconate

Names: R03892

Source identifiers: ModelSEED rxn02746
MetaNetX MNXR197357
